# Rifamycin
KEGG compound C12044
Also called: Rifamycin SV

## Properties
* Formula: C37H47NO12
* Exact mass: 697.3098
* Mol weight: 697.77
* Sequence: 0 Ahb  1 Mtn  2 Man  3 Mtd  4 Mtk  5 Mtk  6 Mtk  7 Mtk  8 Mtd 9 Mad  10 Mtn
* Type: PK
* Organism: Amycolatopsis mediterranei (Nocardia mediterranei); Amycolatopsis rifamycinica
* Gene: 0-3 rifA [UP:O54666]; 4-6 rifB [UP:O52545]; 7 rifC [UP:O52790]; 8 rifD [UP:O54591]; 9-10 rifE [UP:O54593]

## Reactions
* Rifamycin <=> Rifamycin B (R06600)
* S-Adenosyl-L-methionine + 27-O-Demethylrifamycin SV <=> S-Adenosyl-L-homocysteine + Rifamycin (R06998, EC 2.1.1.315)
* Rifamycin <=> Rifamycin S (R06999)

## Pathways
* Biosynthesis of ansamycins (map01051)
* Biosynthesis of secondary metabolites (map01110)

## Classification
* Lipids > PK  Polyketides > PK05 Ansamycins and related polyketides
* Secondary metabolites in pathway maps [br08011.html] > Biosynthetic pathways and modules of secondary metabolites

## Comment
* Same as: D02549

## Cross-references
* CAS: 6998-60-3
* PubChem: 14199
* ChEBI: 29673
* LIPIDMAPS: LMPK05000005
* NIKKAJI: J8.871D
